Possible Homo sapiens genes, matched automatically to the figure's text: GC

Caption: Regulation model of BnKAT2 on the effective length of the main inflorescence and number of siliques in B. napus. (1) BnKAT2 participates in the auxin signaling pathway by regulating the expression of Aux/IAA by cGMP. (2) BnKAT2 participates in the auxin signaling pathway by regulating the expression of AHP and ARR genes.
Paper: BnKAT2 Positively Regulates the Main Inflorescence Length and Silique Number in Brassica napus by Regulating the Auxin and Cytokinin Signaling Pathways. Dashuang Yuan, et al. Plants (Basel). 2022 Jul;11(13):1679. PMC9269334, F7
Pathway figure: BnKAT2 Positively Regulates the Main Inflorescence Length and Silique Number in Brassica napus by Regulating the Auxin and Cytokinin Signaling Pathways
